Organism: Homo sapiens
Source: HPA subcellular, main location

Members (4):
1. CHID1, NEFL, PKN2, ZNF557

Category: Intermediate filaments;Nucleoplasm